Kinetic measurements of one enzymatic reaction
Actinidia eriantha: carboxylesterase (EC 3.1.1.1), CXE1 (Q0ZPV7). Source: High-resolution crystal structure of plant carboxylesterase AeCXE1, from Actinidia eriantha, and its complex with a high-affinity inhibitor paraoxon (PMID 17256879).
  - forward direction; recombinant; pH 8, 25 °C; Km(4-Methylumbelliferyl octanoate) 6.34e-06 ± 9.9e-07 M, kcat/Km(4-Methylumbelliferyl octanoate) 2.57e+04 ± 2400 M^-1 s^-1, kcat 0.162 ± 0.011 s^-1

Reaction: H2O + 4-Methylumbelliferyl octanoate <-> Octanoate + 4-Methylumbelliferone (SABIO-RK)